colanic acid (Escherichia coli K12) biosynthesis

Organism: Escherichia coli K-12 MG1655
Source: EcoCyc 27.1

Steps:
1. UDP-α-D-glucose + di-trans,octa-cis-undecaprenyl phosphate => UMP + α-D-glucopyranosyl-diphosphoundecaprenol (EC 2.7.8.31; RXN-11791)
   enzyme: UDP-glucose:undecaprenyl-phosphate glucose-1-phosphate transferase, encoded by wcaJ (b2047); evidence: computational, experimental, PMID 22408159, 8759852. Note: WcaJ can complement a S. enterica ΔwbaP mutant in vivo; thus, the enzyme may have a low level of galactose-1-P transferase activity that was not detectable by the in vitro assay [PMID 22408159].
2. α-D-glucopyranosyl-diphosphoundecaprenol + GDP-β-L-fucose => α-L-Fuc-(1->3)-α-D-Glc-PP-Und + GDP + H+ (EC 2.4.1; RXN0-7341)
   enzyme: GDP-Fuc:α-D-Glc-PP-Und α-(1,3)-fucosyltransferase, encoded by wcaI (b2050); evidence: experimental, PMID 30821147
3. α-L-Fuc-(1->3)-α-D-Glc-PP-Und + acetyl-CoA => 2/3-O-Ac-α-L-Fuc-(1→3)-α-D-Glc-PP-Und + coenzyme A (EC 2.3.1; RXN0-7342)
   enzyme: α-L-fucosyl-(1->3)-β-D-glucopyranosyl-diphosphoundecaprenol O-acetyltransferase, encoded by wcaF (b2054); evidence: experimental, PMID 30821147
4. 2/3-O-Ac-α-L-Fuc-(1→3)-α-D-Glc-PP-Und + GDP-β-L-fucose => α-L-Fuc-(1→4)-2/3-O-Ac-α-L-Fuc-(1→3)-α-D-Glc-PP-Und + GDP + H+ (EC 2.4.1; RXN0-7343)
   enzyme: GDP-Fuc:2/3-O-Ac-α-L-Fuc-(1→3)-α-D-Glc-PP-Und α-(1,4)-fucosyltransferase, encoded by wcaE (b2055); evidence: experimental, PMID 30821147
5. α-L-Fuc-(1→4)-2/3-O-Ac-α-L-Fuc-(1→3)-α-D-Glc-PP-Und + UDP-α-D-galactose => α-D-Gal-(1→3)-α-L-Fuc-(1→4)-2/3-O-Ac-α-L-Fuc-(1->3)-α-D-Glc-PP-Und + UDP + H+ (EC 2.4.1; RXN0-7344)
   enzyme: UDP-Gal:α-L-Fuc-(1→4)-2/3-O-Ac-α-L-Fuc-(1→3)-α-D-Glc-PP-Und α-(1,3)-galactosyltransferase, encoded by wcaC (b2057); evidence: experimental, PMID 30821147
6. α-D-Gal-(1→3)-α-L-Fuc-(1→4)-2/3-O-Ac-α-L-Fuc-(1->3)-α-D-Glc-PP-Und + acetyl-CoA => 2-O-Ac-α-D-Gal-(1→3)-α-L-Fuc-(1→4)-2/3-O-Ac-α-L-Fuc-(1→3)-α-D-Glc-PP-Und + coenzyme A (EC 2.3.1; RXN0-7345)
   enzyme: galactosyl-(1->3)-L-fucosyl-(1->4)-O-acetyl-L-fucosyl-(1->3)-β-D-glucopyranosyl-diphosphoundecaprenol acetyltransferase, encoded by wcaB (b2058); evidence: experimental, PMID 30821147
7. UDP-α-D-glucuronate + 2-O-Ac-α-D-Gal-(1→3)-α-L-Fuc-(1→4)-2/3-O-Ac-α-L-Fuc-(1→3)-α-D-Glc-PP-Und => β-D-GlcA-(1→3)-2-O-Ac-α-D-Gal-(1→3)-α-L-Fuc-(1→4)-3-O-Ac-α-L-Fuc-(1→3)-α-D-Glc-PP-Und + UDP + H+ (EC 2.4.1; RXN-22216)
   enzyme: UDP-glucuronate:2-O-Ac-β-D-Gal-(1->3)-α-L-Fuc-(1->4)-2/3-O-Ac-α-L-Fuc-(1->3)-β-D-Glc-PP-Und β-(1,3)-glucuronosyltranferase, encoded by wcaA (b2059); evidence: computational, experimental, PMID 30821147, 8759852
8. UDP-α-D-galactose + β-D-GlcA-(1→3)-2-O-Ac-α-D-Gal-(1→3)-α-L-Fuc-(1→4)-3-O-Ac-α-L-Fuc-(1→3)-α-D-Glc-PP-Und => α-D-Gal-(1→4)-β-D-GlcA-(1→3)-2-O-Ac-α-D-Gal-(1→3)-α-L-Fuc-(1→4)-3-O-Ac-α-L-Fuc-(1→3)-α-D-Glc-PP-Und + UDP + H+ (EC 2.4.1; RXN-22215)
   enzyme: UDP-Gal:β-D-GlcA-(1→3)-2-O-Ac-α-D-Gal-(1→3)-α-L-Fuc-(1→4)-3-O-Ac-α-L-Fuc-(1→3)-α-D-Glc-PP-Und α-(1,4)-galactosyltransferase, encoded by wcaL (b2044); evidence: computational, PMID 30821147
9. phosphoenolpyruvate + α-D-Gal-(1→4)-β-D-GlcA-(1→3)-2-O-Ac-α-D-Gal-(1→3)-α-L-Fuc-(1→4)-3-O-Ac-α-L-Fuc-(1→3)-α-D-Glc-PP-Und => 4,6-pyr-α-D-Gal-(1→4)-β-D-GlcA-(1→3)-2-O-Ac-α-D-Gal-(1→3)-α-L-Fuc-(1→4)-3-O-Ac-α-L-Fuc-(1→3)-α-D-Glc-PP-Und + phosphate (EC 2.5.1; RXN-22214)
   enzyme: colanic acid pyruvoyl transferase, encoded by wcaK (b2045); evidence: experimental, PMID 34159784
10. 4,6-pyr-α-D-Gal-(1→4)-β-D-GlcA-(1→3)-2-O-Ac-α-D-Gal-(1→3)-α-L-Fuc-(1→4)-3-O-Ac-α-L-Fuc-(1→3)-α-D-Glc-PP-Und [in] + H+ [out] => 4,6-pyr-α-D-Gal-(1→4)-β-D-GlcA-(1→3)-2-O-Ac-α-D-Gal-(1→3)-α-L-Fuc-(1→4)-3-O-Ac-α-L-Fuc-(1→3)-α-D-Glc-PP-Und [out] + H+ [in] (RXN-22217; location: inner membrane (sensu Gram-negative Bacteria))
   enzyme: colanic acid repeat unit flippase, encoded by wzxC (b2046); evidence: computational, experimental, PMID 8759852, 29907971. Note: This reaction represents flipping of an Und-PP linked colanic acid (M-antigen) repeat unit from the cytoplasmic face to the periplasmic face of the inner membrane
11. n 4,6-pyr-α-D-Gal-(1→4)-β-D-GlcA-(1→3)-2-O-Ac-α-D-Gal-(1→3)-α-L-Fuc-(1→4)-3-O-Ac-α-L-Fuc-(1→3)-α-D-Glc-PP-Und => colanic acid (E. coli K-12) attached to lipid anchor + n-1 di-trans,octa-cis-undecaprenyl diphosphate + n-1 H+ (EC 2.4.99; RXN-22213; location: periplasm)
   enzyme: colanic acid polymerase, encoded by wcaD (b2056); evidence: computational, experimental, PMID 8759852, 34159784

Genes (11): wcaJ, wcaI, wcaF, wcaE, wcaC, wcaB, wcaA, wcaL, wcaK, wzxC, wcaD

Identifier: PWY-8243
Pathway class: Polysaccharides Biosynthesis
Linked pathways: UDP-α-D-glucuronate -> UDP-α-D-glucuronate biosynthesis (from UDP-glucose); UDP-α-D-galactose -> UDP-α-D-galactose biosynthesis; UDP-α-D-glucose -> UDP-α-D-glucose biosynthesis; GDP-β-L-fucose -> GDP-L-fucose biosynthesis I (from GDP-D-mannose)

Summary:
General Background

Colanic acid is an exopolysaccharide secreted by Escherichia coli and a number of other Enterobacteriaceae that encapsulates the organism, resulting in a mucoid appearance [PMID 13963285]. Colanic acid is thought to promote biofilm formation and to protect the organism when exposed to harsh environments such as acidic conditions [PMID 11371548, 16706906].

Even though it wasn't identified as such, colanic acid was first described in 1927 by Dorothea Smith, who isolated a polysaccharide from a mucoid strain of Escherichia coli [PMID 19869322]. Fourteen years later, in a study on the antigens of the Enterobacteriaceae, it was noticed that one antigen was common to several mucoid strains of Salmonella enterica. It was soon reported that the same antigen, which was named "M" antigen, is produced by mucoid Escherichia coli strains [PMID 15406247]. In 1954 Kauffmann reported that the antigen was common to all mucoid Salmonella species.

Similar exopolysaccharides were reported from a number of mucoid strains and species [PMID 13475241, 13641209, 13963285, 14073028, 5324934]. In the early 60s it was reported that a large number of Salmonella and Escherichia strains that are not normally mucoid can be induced to form slime exopolysaccharides when grown at 15 to 20°C in high phosphate concentration, and the exopolysaccharide was named "colanic acid" after Escherichia coli from which it was isolated [PMID 13963285]. In a paper describing the discovery of the same polysaccharide in Escherichia coli it was suggested that colanic acid and the "M antigen" reported in the earlier studies are identical [PMID 14206589]. A confirmation was obtained in 1969 when it was shown that colanic acid of identical composition is produced by strains from the genera Salmonella, Escherichia, and Aerobacter. At that time the exact structure was not known, though it was known that the polysaccharide contains glucose, galactose, fucose, and glucuronate, as well as some O-acetyl groups [PMID 4902806].

A structure for colanic acid isolated from Salmonella typhimurium was derived from mass spectrometry and published in 1971 [PMID 4939458]. Additional structural studies have shown that colanic acid from different organisms is very similar, with the polysaccharide composed of a hexasaccharide repeating unit consisting of glucose, two fucoses, two galactoses, and glucuronate. In addition, one fucose and one galactose may be acetylated to varying degrees, and the terminal galactose residue is modified. The repeat units are connected by a linkage between the first and third residues, with the remaining three residues forming a side chain [PMID 4311825, 4902692]. Differences are found in the modifications of the terminal galactose residue, which was found to contain a 4,6-pyruvoyl group, a 3,4-pyruvoyl group, a 3,4-ethylidene group, or a 4,6-methylene group in different strains [PMID 4941627]. While colanic acid was considered exclusively an exopolysaccharide that is only loosely associated with the cell surface, a 2007 study also found that colanic acid can be attached to the lipid A core of lipopolysaccharide instead of the O antigen, forming a novel type of lipopolysaccharide which was named MLPS [PMID 17227761]. The structure shown here, reported in the same study, was derived by nuclear magnetic resonance (NMR) analysis of one colanic acid subunit attached to lipid A-core, and includes several modifications of the structure reported earlier [PMID 17227761].

About This Pathway

Like O antigens, the colanic acid repeat is assembled on the cytoplasmic face of the inner membrane, linked to the membrane by the lipid anchor all-trans-undecaprenyl diphosphate. The precursors are provided in their activated form (UDP-α-D-glucose, GDP-β-L-fucose, UDP-α-D-galactose and UDP-α-D-glucuronate), and added to the oligosaccharide by a series of glycosyl transferases.

Once assembled by glycosyltransferases, acetyltransferases, and a pyruvoyltransferase, the single repeat unit is flipped by a Wzx-type flippase across the inner membrane to the periplasmic side, where it is polymerized by a Wzy-type polymerase. Following polymerization, the colanic acid polymer is cleaved from the undecaprenyl membrane anchor, transported across the periplasm, and excreted into the extracellular space. Alternatively, it can be ligated to the lipid A core, forming a type of lipopolysaccharide.

The gene cluster encoding colanic acid biosynthesis was located in 1984 [PMID 6090411] and sequenced in 1996, and found to contain 19 genes. The cluster includes genes predicted to encode specific glycosyltransferases and acetyltransferases, a Wzx-type repeat unit flippase, a Wzy-type polymerase, and a putative outer membrane transporter; it also includes genes whose products are implicated in production of the nucleotide sugar precursor GDP-L-fucose [PMID 8759852]. Expression of colanic acid biosynthesis is regulated by the rcs (regulator of capsule synthesis) genes, rcsA, rcsB, and rcsC [PMID 1943696].

While the general pathway was suggested based on gene sequence many years ago [PMID 8759852], providing experimental evidence for the function of each enzyme in the pathway has taken much longer [PMID 30821147, 34159784]. The activity of four glycosyltransferases, two acetyltransferases and a pyruvoyltransferase has been demonstrated in vitro using purified proteins; the activity of a final enzyme, WcaL, predicted to be a galactosyltransferase remains to be confirmed.
